HSD17B8 (Homo sapiens): relations recorded in HumanCyc
These relations were computed from reaction records, so a cited paper may support only one of the underlying steps.

HSD17B8 changes the state of NDUFAB1 [PMID 25203508].
HSD17B8 is in a complex with CBR4 [PMID 14681455, 19571038, 25203508].